Organism: Homo sapiens
Source: HGNC, mainclass

Members (13):
1. SULT1A1, SULT1A2, SULT1A3, SULT1A4, SULT1B1, SULT1C2, SULT1C3, SULT1C4, SULT1E1, SULT2A1, SULT2B1, SULT4A1, SULT6B1

Category: Sulfotransferases, cytosolic